Equation: 11-hydroxyferruginol + reduced [NADPH--hemoprotein reductase] + O2 = 11,20-dihydroxyferruginol + oxidized [NADPH--hemoprotein reductase] + H2O + H(+)
Left side:
- 11-hydroxyferruginol: CHEBI:138942; formula C20H30O2, charge 0; SMILES CC(C)c1cc2c(c(O)c1O)[C@@]1(C)CCCC(C)(C)[C@@H]1CC2
- reduced [NADPH--hemoprotein reductase]: GENERIC:11964; reactive part FMNH2 (CHEBI:57618)
- O2 [dioxygen]: CHEBI:15379; formula O2, charge 0; SMILES O=O
Right side:
- 11,20-dihydroxyferruginol: CHEBI:138965; formula C20H30O3, charge 0; SMILES CC(C)c1cc2c(c(O)c1O)[C@@]1(CO)CCCC(C)(C)[C@@H]1CC2
- oxidized [NADPH--hemoprotein reductase]: GENERIC:11965; reactive part FMN (CHEBI:58210)
- H2O [water]: CHEBI:15377; formula H2O, charge 0; SMILES O
- H(+) [hydron]: CHEBI:15378; formula H, charge 1; SMILES [H+]
Reaction SMILES (left to right): [H][C@@]12CCC3=C(/C(O)=C(O)\C(C(C)C)=C/3)[C@@]1(C)CCCC2(C)C.CC1=C(C)C=C2C(=C1)NC1=C(NC(=O)NC1=O)N2C[C@H](O)[C@H](O)[C@H](O)COP(=O)([O-])[O-].O=O>>[H][C@@]12CCC3=C(C(O)=C(O)C(C(C)C)=C3)[C@@]1(CO)CCCC2(C)C.CC1=C(C)C=C2C(=C1)/N=C1/C(=O)[N-]C(=O)N=C1N2C[C@H](O)[C@H](O)[C@H](O)COP(=O)([O-])[O-].[H]O[H].[H+]
Status: approved, chemically balanced.

Enzymes curated in Swiss-Prot (1 proteins, 1 organisms):
- Salvia miltiorrhiza (Chinese sage): CYP76AK1 (A0A125QZE2; physiological direction left-to-right; experimental; PMID:26682704)

Literature: PMID:26682704

Enzyme classification: EC 1.14.14.67, 11-hydroxysugiol 20-monooxygenase
Cross-references: MetaCyc RXN-18904; KEGG R11987
Rhea entry RHEA:55468.
